Organism: Homo sapiens
Source: CORUM
Cell line: HTC75 cells
Purification: anti bait coimmunoprecipitation; pull down
Reference: PMID 12768206

Subunits (2):
- BLM (BLM RecQ like helicase): RecQ-like DNA helicase BLM
- TERF2 (telomeric repeat binding factor 2): Telomeric repeat-binding factor 2

Complex: BLM-TRF2 complex
Functions: nucleus; regulation of telomere maintenance; cellular senescence
Disease: BLM is involved in Bloom syndrome (BS) (PMID:12444098).
